Pathway: dimethylallyl diphosphate biosynthesis
Organism: Rhizobium etli (strain CIAT 652)

Class: Isoprenoid biosynthesis

Sub-pathway: dimethylallyl diphosphate from (2E)-4-hydroxy-3-methylbutenyl diphosphate
Step 1 of 1: 4-hydroxy-3-methylbut-2-enyl diphosphate reductase, gene ispH (RHECIAT_CH0001056), UniProt B3PSB9, EC 1.17.7.4
  isopentenyl diphosphate + 2 oxidized [2Fe-2S]-[ferredoxin] + H2O = (2E)-4-hydroxy-3-methylbut-2-enyl diphosphate + 2 reduced [2Fe-2S]-[ferredoxin] + 2 H(+) [RHEA:24488]
  dimethylallyl diphosphate + 2 oxidized [2Fe-2S]-[ferredoxin] + H2O = (2E)-4-hydroxy-3-methylbut-2-enyl diphosphate + 2 reduced [2Fe-2S]-[ferredoxin] + 2 H(+) [RHEA:24825]
  Cofactors: [4Fe-4S] cluster
  Function: Catalyzes the conversion of 1-hydroxy-2-methyl-2-(E)-butenyl 4-diphosphate (HMBPP) into a mixture of isopentenyl diphosphate (IPP) and dimethylallyl diphosphate (DMAPP). Acts in the terminal step of the DOXP/MEP pathway for isoprenoid precursor biosynthesis.
  Evidence for the pathway: by sequence model
